nutlin 3 (part 3 of 5)
Homo sapiens, Comparative Toxicogenomics Database, MeSH C482205

- [Dactinomycin co-treated with nutlin 3] results in increased secretion of HEXIM1 protein (PMID 38460933)
- [Dactinomycin co-treated with nutlin 3] results in increased expression of HEYL mRNA (PMID 38460933)
- [Dactinomycin co-treated with nutlin 3] results in increased secretion of HGS protein (PMID 38460933)
- [Dactinomycin co-treated with nutlin 3] results in increased secretion of HIBADH protein (PMID 38460933)
- [Dactinomycin co-treated with nutlin 3] results in increased expression of HIC1 mRNA (PMID 38460933)
- [Dactinomycin co-treated with nutlin 3] results in increased expression of HID1 mRNA (PMID 38460933)
- [Dactinomycin co-treated with nutlin 3] results in increased secretion of HINT1 protein (PMID 38460933)
- [Dactinomycin co-treated with nutlin 3] results in increased secretion of HINT2 protein (PMID 38460933)
- [Dactinomycin co-treated with nutlin 3] results in increased expression of HLA-DOA mRNA (PMID 38460933)
- [Dactinomycin co-treated with nutlin 3] results in increased secretion of HMBS protein (PMID 38460933)
- [Dactinomycin co-treated with nutlin 3] results in increased secretion of HMGB1 protein (PMID 38460933)
- [Dactinomycin co-treated with nutlin 3] results in increased expression of HMGCLL1 mRNA (PMID 38460933)
- [Dactinomycin co-treated with nutlin 3] results in increased secretion of HNRNPA2B1 protein (PMID 38460933)
- [Dactinomycin co-treated with nutlin 3] results in increased secretion of HNRNPA3 protein (PMID 38460933)
- [Dactinomycin co-treated with nutlin 3] results in increased secretion of HNRNPC protein (PMID 38460933)
- [Dactinomycin co-treated with nutlin 3] results in increased secretion of HNRNPF protein (PMID 38460933)
- [Dactinomycin co-treated with nutlin 3] results in increased secretion of HNRNPH1 protein (PMID 38460933)
- [Dactinomycin co-treated with nutlin 3] results in increased secretion of HNRNPK protein (PMID 38460933)
- [Dactinomycin co-treated with nutlin 3] results in increased secretion of HNRNPM protein (PMID 38460933)
- [Dactinomycin co-treated with nutlin 3] results in increased secretion of HNRNPU protein (PMID 38460933)
- [Dactinomycin co-treated with nutlin 3] results in increased secretion of HNRNPUL1 protein (PMID 38460933)
- [Dactinomycin co-treated with nutlin 3] results in increased secretion of HNRNPUL2 protein (PMID 38460933)
- [Dactinomycin co-treated with nutlin 3] results in increased expression of HOXB13 mRNA (PMID 38460933)
- [Dactinomycin co-treated with nutlin 3] results in increased expression of HOXC13 mRNA (PMID 38460933)
- [Dactinomycin co-treated with nutlin 3] results in increased expression of HPX mRNA (PMID 38460933)
- [Dactinomycin co-treated with nutlin 3] results in increased expression of HRAS protein (PMID 38460933)
- [Dactinomycin co-treated with nutlin 3] results in increased expression of HS3ST6 mRNA (PMID 38460933)
- [Dactinomycin co-treated with nutlin 3] results in increased secretion of HSD17B10 protein (PMID 38460933)
- [Dactinomycin co-treated with nutlin 3] results in increased expression of HSD17B3 mRNA (PMID 38460933)
- [Dactinomycin co-treated with nutlin 3] results in increased expression of and results in increased secretion of HSD17B4 protein (PMID 38460933)
- [Dactinomycin co-treated with nutlin 3] results in increased expression of HSD17B7P2 mRNA (PMID 38460933)
- [Dactinomycin co-treated with nutlin 3] results in increased secretion of HSP90AA1 protein (PMID 38460933)
- [Dactinomycin co-treated with nutlin 3] results in increased secretion of HSP90AB1 protein (PMID 38460933)
- [Dactinomycin co-treated with nutlin 3] results in increased secretion of HSP90AB4P protein (PMID 38460933)
- [Dactinomycin co-treated with nutlin 3] results in increased secretion of HSPA1B protein (PMID 38460933)
- [Dactinomycin co-treated with nutlin 3] results in increased secretion of HSPA2 protein (PMID 38460933)
- [Dactinomycin co-treated with nutlin 3] results in increased expression of HSPA4L mRNA (PMID 38460933)
- [Dactinomycin co-treated with nutlin 3] results in increased secretion of HSPA4L protein (PMID 38460933)
- [Dactinomycin co-treated with nutlin 3] results in increased expression of HSPA6 mRNA (PMID 38460933)
- [Dactinomycin co-treated with nutlin 3] results in increased secretion of HSPA9 protein (PMID 38460933)
- [Dactinomycin co-treated with nutlin 3] results in increased secretion of HSPB1 protein (PMID 38460933)
- [Dactinomycin co-treated with nutlin 3] results in increased expression of HSPB8 mRNA (PMID 38460933)
- [Dactinomycin co-treated with nutlin 3] results in increased secretion of HSPE1 protein (PMID 38460933)
- [Dactinomycin co-treated with nutlin 3] results in increased secretion of HTATIP2 protein (PMID 38460933)
- [Dactinomycin co-treated with nutlin 3] results in increased expression of HTRA1 protein (PMID 38460933)
- [Dactinomycin co-treated with nutlin 3] results in increased secretion of IARS2 protein (PMID 38460933)
- [Dactinomycin co-treated with nutlin 3] results in increased expression of ICAM1 mRNA (PMID 38460933)
- [Dactinomycin co-treated with nutlin 3] results in increased expression of ICOSLG mRNA (PMID 38460933)
- [Dactinomycin co-treated with nutlin 3] results in increased secretion of IDE protein (PMID 38460933)
- [Dactinomycin co-treated with nutlin 3] results in increased secretion of IDH1 protein (PMID 38460933)
- [Dactinomycin co-treated with nutlin 3] results in increased secretion of IDH3A protein (PMID 38460933)
- [Dactinomycin co-treated with nutlin 3] results in increased secretion of IDH3B protein (PMID 38460933)
- [Dactinomycin co-treated with nutlin 3] results in increased expression of IFI16 mRNA (PMID 38460933)
- [Dactinomycin co-treated with nutlin 3] results in increased expression of IFI35 mRNA (PMID 38460933)
- [Dactinomycin co-treated with nutlin 3] results in increased expression of IFI6 mRNA (PMID 38460933)
- [Dactinomycin co-treated with nutlin 3] results in increased expression of IFIH1 mRNA (PMID 38460933)
- [Dactinomycin co-treated with nutlin 3] results in increased expression of IFIT1 mRNA (PMID 38460933)
- [Dactinomycin co-treated with nutlin 3] results in increased expression of IFIT2 mRNA (PMID 38460933)
- [Dactinomycin co-treated with nutlin 3] results in increased expression of IFIT3 mRNA (PMID 38460933)
- [Dactinomycin co-treated with nutlin 3] results in increased secretion of IFT27 protein (PMID 38460933)
- [Dactinomycin co-treated with nutlin 3] results in increased expression of IGDCC4 mRNA (PMID 38460933)
- [Dactinomycin co-treated with nutlin 3] results in increased secretion of IGFBP3 protein (PMID 38460933)
- [Dactinomycin co-treated with nutlin 3] results in increased expression of IL12A mRNA (PMID 38460933)
- [Dactinomycin co-treated with nutlin 3] results in increased expression of ILDR2 mRNA (PMID 38460933)
- [Dactinomycin co-treated with nutlin 3] results in increased expression of and results in increased secretion of IMPA1 protein (PMID 38460933)
- [Dactinomycin co-treated with nutlin 3] results in increased secretion of IMPDH2 protein (PMID 38460933)
- [Dactinomycin co-treated with nutlin 3] results in increased expression of and results in increased secretion of INPP1 protein (PMID 38460933)
- [Dactinomycin co-treated with nutlin 3] results in increased expression of INPP1 mRNA (PMID 38460933)
- [Dactinomycin co-treated with nutlin 3] results in increased expression of INPP5D mRNA (PMID 38460933)
- [Dactinomycin co-treated with nutlin 3] results in increased expression of INPP5J mRNA (PMID 38460933)
- [Dactinomycin co-treated with nutlin 3] results in increased expression of INSYN2A mRNA (PMID 38460933)
- [Dactinomycin co-treated with nutlin 3] results in increased secretion of IPO5 protein (PMID 38460933)
- [Dactinomycin co-treated with nutlin 3] results in increased secretion of IPO7 protein (PMID 38460933)
- [Dactinomycin co-treated with nutlin 3] results in increased expression of IRF5 mRNA (PMID 38460933)
- [Dactinomycin co-treated with nutlin 3] results in increased expression of IRF7 mRNA (PMID 38460933)
- [Dactinomycin co-treated with nutlin 3] results in increased secretion of IRGQ protein (PMID 38460933)
- [Dactinomycin co-treated with nutlin 3] results in increased expression of ISCU mRNA (PMID 38460933)
- [Dactinomycin co-treated with nutlin 3] results in increased expression of ISG15 mRNA (PMID 38460933)
- [Dactinomycin co-treated with nutlin 3] results in increased secretion of ISYNA1 protein (PMID 38460933)
- [Dactinomycin co-treated with nutlin 3] results in increased expression of ITGA2B mRNA (PMID 38460933)
- [Dactinomycin co-treated with nutlin 3] results in increased expression of ITGAM mRNA (PMID 38460933)
- [Dactinomycin co-treated with nutlin 3] results in increased expression of ITIH5 mRNA (PMID 38460933)
- [Dactinomycin co-treated with nutlin 3] results in increased secretion of ITIH5 protein (PMID 38460933)
- [Dactinomycin co-treated with nutlin 3] results in increased expression of ITM2A mRNA (PMID 38460933)
- [Dactinomycin co-treated with nutlin 3] results in increased secretion of ITPA protein (PMID 38460933)
- [Dactinomycin co-treated with nutlin 3] results in increased expression of ITPKC mRNA (PMID 38460933)
- [Dactinomycin co-treated with nutlin 3] results in increased expression of JUP mRNA (PMID 38460933)
- [Dactinomycin co-treated with nutlin 3] results in increased expression of KANK3 mRNA (PMID 38460933)
- [Dactinomycin co-treated with nutlin 3] results in increased expression of KCNJ12 mRNA (PMID 38460933)
- [Dactinomycin co-treated with nutlin 3] results in increased expression of KCNK6 mRNA (PMID 38460933)
- [Dactinomycin co-treated with nutlin 3] results in increased expression of KCNS2 mRNA (PMID 38460933)
- [Dactinomycin co-treated with nutlin 3] results in increased expression of KCP mRNA (PMID 38460933)
- [Dactinomycin co-treated with nutlin 3] results in increased secretion of KHSRP protein (PMID 38460933)
- [Dactinomycin co-treated with nutlin 3] results in increased expression of KIAA1919 mRNA (PMID 38460933)
- [Dactinomycin co-treated with nutlin 3] results in increased expression of KIF17 mRNA (PMID 38460933)
- [Dactinomycin co-treated with nutlin 3] results in increased expression of KLC3 mRNA (PMID 38460933)
- [Dactinomycin co-treated with nutlin 3] results in increased expression of KLHDC7A mRNA (PMID 38460933)
- [Dactinomycin co-treated with nutlin 3] results in increased expression of KLHL24 mRNA (PMID 38460933)
- [Dactinomycin co-treated with nutlin 3] results in increased expression of KLHL30 mRNA (PMID 38460933)
- [Dactinomycin co-treated with nutlin 3] results in increased expression of KLRG2 mRNA (PMID 38460933)
- [Dactinomycin co-treated with nutlin 3] results in increased secretion of KPNA5 protein (PMID 38460933)
- [Dactinomycin co-treated with nutlin 3] results in increased expression of KRABD3 mRNA (PMID 38460933)
- [Dactinomycin co-treated with nutlin 3] results in increased expression of KREMEN2 mRNA (PMID 38460933)
- [Dactinomycin co-treated with nutlin 3] results in increased expression of KRT15 mRNA (PMID 38460933)
- [Dactinomycin co-treated with nutlin 3] results in increased secretion of KRT15 protein (PMID 38460933)
- [Dactinomycin co-treated with nutlin 3] results in increased secretion of KRT18 protein (PMID 38460933)
- [Dactinomycin co-treated with nutlin 3] results in increased secretion of KRT7 protein (PMID 38460933)
- [Dactinomycin co-treated with nutlin 3] results in increased secretion of KRT8 protein (PMID 38460933)
- [Dactinomycin co-treated with nutlin 3] results in increased secretion of KYNU protein (PMID 38460933)
- [Dactinomycin co-treated with nutlin 3] results in increased expression of LACC1 mRNA (PMID 38460933)
- [Dactinomycin co-treated with nutlin 3] results in increased secretion of LACTB2 protein (PMID 38460933)
- [Dactinomycin co-treated with nutlin 3] results in increased expression of LAMC3 mRNA (PMID 38460933)
- [Dactinomycin co-treated with nutlin 3] results in increased expression of LAMP1 protein (PMID 38460933)
- [Dactinomycin co-treated with nutlin 3] results in increased expression of LAMP3 mRNA (PMID 38460933)
- [Dactinomycin co-treated with nutlin 3] results in increased expression of and results in increased secretion of LAMTOR1 protein (PMID 38460933)
- [Dactinomycin co-treated with nutlin 3] results in increased expression of LAPTM5 mRNA (PMID 38460933)
- [Dactinomycin co-treated with nutlin 3] results in increased secretion of LARS1 protein (PMID 38460933)
- [Dactinomycin co-treated with nutlin 3] results in increased expression of LCE1C mRNA (PMID 38460933)
- [Dactinomycin co-treated with nutlin 3] results in increased expression of LCE1D mRNA (PMID 38460933)
- [Dactinomycin co-treated with nutlin 3] results in increased expression of LCE1E mRNA (PMID 38460933)
- [Dactinomycin co-treated with nutlin 3] results in increased expression of LCE1F mRNA (PMID 38460933)
- [Dactinomycin co-treated with nutlin 3] results in increased expression of LCN15 mRNA (PMID 38460933)
- [Dactinomycin co-treated with nutlin 3] results in increased expression of LDB1 mRNA (PMID 38460933)
- [Dactinomycin co-treated with nutlin 3] results in increased expression of LDLRAD1 mRNA (PMID 38460933)
- [Dactinomycin co-treated with nutlin 3] results in increased secretion of LGALS1 protein (PMID 38460933)
- [Dactinomycin co-treated with nutlin 3] results in increased expression of LGALS3 protein (PMID 38460933)
- [Dactinomycin co-treated with nutlin 3] results in increased expression of LGI3 mRNA (PMID 38460933)
- [Dactinomycin co-treated with nutlin 3] results in increased expression of LHX3 mRNA (PMID 38460933)
- [Dactinomycin co-treated with nutlin 3] results in increased expression of LHX6 mRNA (PMID 38460933)
- [Dactinomycin co-treated with nutlin 3] results in increased expression of LINC00324 mRNA (PMID 38460933)
- [Dactinomycin co-treated with nutlin 3] results in increased expression of LINC00486 mRNA (PMID 38460933)
- [Dactinomycin co-treated with nutlin 3] results in increased secretion of LMCD1 protein (PMID 38460933)
- [Dactinomycin co-treated with nutlin 3] results in increased expression of and results in increased secretion of LMO7 protein (PMID 38460933)
- [Dactinomycin co-treated with nutlin 3] results in increased secretion of LONP1 protein (PMID 38460933)
- [Dactinomycin co-treated with nutlin 3] results in increased expression of LOXL1-AS1 mRNA (PMID 38460933)
- [Dactinomycin co-treated with nutlin 3] results in increased expression of LOXL4 mRNA (PMID 38460933)
- [Dactinomycin co-treated with nutlin 3] results in increased expression of LPAR6 mRNA (PMID 38460933)
- [Dactinomycin co-treated with nutlin 3] results in increased secretion of LRPPRC protein (PMID 38460933)
- [Dactinomycin co-treated with nutlin 3] results in increased expression of LRRC73 mRNA (PMID 38460933)
- [Dactinomycin co-treated with nutlin 3] results in increased expression of LSP1 mRNA (PMID 38460933)
- [Dactinomycin co-treated with nutlin 3] results in increased secretion of LTA4H protein (PMID 38460933)
- [Dactinomycin co-treated with nutlin 3] results in increased secretion of LYPLA1 protein (PMID 38460933)
- [Dactinomycin co-treated with nutlin 3] results in increased expression of LYSMD2 mRNA (PMID 38460933)
- [Dactinomycin co-treated with nutlin 3] results in increased secretion of MACROH2A1 protein (PMID 38460933)
- [Dactinomycin co-treated with nutlin 3] results in increased expression of MAEL mRNA (PMID 38460933)
- [Dactinomycin co-treated with nutlin 3] results in increased expression of MAFA mRNA (PMID 38460933)
- [Dactinomycin co-treated with nutlin 3] results in increased expression of MAFB mRNA (PMID 38460933)
- [Dactinomycin co-treated with nutlin 3] results in increased expression of MAGEB6 mRNA (PMID 38460933)
- [Dactinomycin co-treated with nutlin 3] results in increased secretion of MAGED2 protein (PMID 38460933)
- [Dactinomycin co-treated with nutlin 3] results in increased expression of MAGEE1 mRNA (PMID 38460933)
- [Dactinomycin co-treated with nutlin 3] results in increased expression of MAGEH1 mRNA (PMID 38460933)
- [Dactinomycin co-treated with nutlin 3] results in increased secretion of MAN2B1 protein (PMID 38460933)
- [Dactinomycin co-treated with nutlin 3] results in increased secretion of MAP7D1 protein (PMID 38460933)
- [Dactinomycin co-treated with nutlin 3] results in increased expression of MAPK11 mRNA (PMID 38460933)
- [Dactinomycin co-treated with nutlin 3] results in increased expression of MAPK15 mRNA (PMID 38460933)
- [Dactinomycin co-treated with nutlin 3] results in increased expression of MAPKBP1 mRNA (PMID 38460933)
- [Dactinomycin co-treated with nutlin 3] results in increased secretion of MAPRE1 protein (PMID 38460933)
- [Dactinomycin co-treated with nutlin 3] results in increased expression of MARVELD3 mRNA (PMID 38460933)
- [Dactinomycin co-treated with nutlin 3] results in increased expression of MAST4 mRNA (PMID 38460933)
- [Dactinomycin co-treated with nutlin 3] results in increased secretion of MAT2A protein (PMID 38460933)
- [Dactinomycin co-treated with nutlin 3] results in increased secretion of MAT2B protein (PMID 38460933)
- [Dactinomycin co-treated with nutlin 3] results in increased secretion of MATR3 protein (PMID 38460933)
- [Dactinomycin co-treated with nutlin 3] results in increased expression of MDK mRNA (PMID 38460933)
- [Dactinomycin co-treated with nutlin 3] results in increased expression of MDM2 mRNA (PMID 38460933)
- [Dactinomycin co-treated with nutlin 3] results in increased secretion of MDM2 protein (PMID 38460933)
- nutlin 3 inhibits the reaction [TP53 protein binds to MDM2 protein] (PMID 21509038, 22260869)
- [nutlin 3 inhibits the reaction [TP53 protein binds to MDM2 protein]] which results in increased activity of TP53 protein (PMID 21509038)
- nutlin 3 inhibits the reaction [TP73 binds to MDM2] (PMID 20422343)
- nutlin 3 promotes the reaction [Cisplatin results in increased activity of and results in increased expression of MDM2 protein] (PMID 21624110)
- nutlin 3 promotes the reaction [Doxorubicin results in increased activity of and results in increased expression of MDM2 protein] (PMID 21624110)
- nutlin 3 promotes the reaction [Methotrexate results in increased activity of and results in increased expression of MDM2 protein] (PMID 21624110)
- nutlin 3 results in increased activity of and results in increased expression of MDM2 protein (PMID 21624110)
- nutlin 3 results in increased susceptibility to [1-nitropyrene results in increased expression of MDM2 protein] (PMID 22044530)
- nutlin 3 results in increased susceptibility to [1-nitropyrene results in increased expression of MDM2 protein modified form] (PMID 22044530)
- PVT1 protein inhibits the reaction [nutlin 3 results in decreased expression of MDM2 protein] (PMID 35213076)
- TP53 affects the reaction [nutlin 3 promotes the reaction [Cisplatin results in increased activity of and results in increased expression of MDM2 protein]] (PMID 21624110)
- TP53 affects the reaction [nutlin 3 promotes the reaction [Doxorubicin results in increased activity of and results in increased expression of MDM2 protein]] (PMID 21624110)
- TP53 affects the reaction [nutlin 3 promotes the reaction [Methotrexate results in increased activity of and results in increased expression of MDM2 protein]] (PMID 21624110)
- TP53 affects the reaction [nutlin 3 results in increased activity of and results in increased expression of MDM2 protein] (PMID 21624110)
- TP53 protein affects the reaction [nutlin 3 results in increased expression of MDM2 protein] (PMID 16439685)
- TP53 protein promotes the reaction [nutlin 3 results in increased expression of MDM2 mRNA] (PMID 21109480)
- TP53 protein promotes the reaction [nutlin 3 results in increased expression of MDM2 protein] (PMID 21109480)
- [Dactinomycin co-treated with nutlin 3] results in increased expression of METRNL mRNA (PMID 38460933)
- [Dactinomycin co-treated with nutlin 3] results in increased expression of MICALL1 mRNA (PMID 38460933)
- [Dactinomycin co-treated with nutlin 3] results in increased secretion of MICALL1 protein (PMID 38460933)
- [Dactinomycin co-treated with nutlin 3] results in increased secretion of MIF protein (PMID 38460933)
- [Dactinomycin co-treated with nutlin 3] results in increased expression of MIR621 mRNA (PMID 38460933)
- [Dactinomycin co-treated with nutlin 3] results in increased secretion of MLEC protein (PMID 38460933)
- [Dactinomycin co-treated with nutlin 3] results in increased expression of MLF2 mRNA (PMID 38460933)
- [Dactinomycin co-treated with nutlin 3] results in increased secretion of MLF2 protein (PMID 38460933)
- [Dactinomycin co-treated with nutlin 3] results in increased expression of MLXIPL mRNA (PMID 38460933)
- [Dactinomycin co-treated with nutlin 3] results in increased expression of MMP11 mRNA (PMID 38460933)
- [Dactinomycin co-treated with nutlin 3] results in increased expression of MMP28 mRNA (PMID 38460933)
- [Dactinomycin co-treated with nutlin 3] results in increased secretion of MPST protein (PMID 38460933)
- [Dactinomycin co-treated with nutlin 3] results in increased secretion of MPZL1 protein (PMID 38460933)
- [Dactinomycin co-treated with nutlin 3] results in increased expression of MR1 mRNA (PMID 38460933)
- [Dactinomycin co-treated with nutlin 3] results in increased secretion of MSTO1 protein (PMID 38460933)
- [Dactinomycin co-treated with nutlin 3] results in increased secretion of MVP protein (PMID 38460933)
- [Dactinomycin co-treated with nutlin 3] results in increased expression of MX1 mRNA (PMID 38460933)
- [Dactinomycin co-treated with nutlin 3] results in increased expression of MYCBPAP mRNA (PMID 38460933)
- [Dactinomycin co-treated with nutlin 3] results in increased secretion of MYG1 protein (PMID 38460933)
- [Dactinomycin co-treated with nutlin 3] results in increased expression of MYH16 mRNA (PMID 38460933)
- [Dactinomycin co-treated with nutlin 3] results in increased expression of and results in increased secretion of NADSYN1 protein (PMID 38460933)
- [Dactinomycin co-treated with nutlin 3] results in increased expression of NADSYN1 mRNA (PMID 38460933)
- [Dactinomycin co-treated with nutlin 3] results in increased secretion of NAE1 protein (PMID 38460933)
- [Dactinomycin co-treated with nutlin 3] results in increased expression of NANOS1 mRNA (PMID 38460933)
- [Dactinomycin co-treated with nutlin 3] results in increased secretion of NAP1L1 protein (PMID 38460933)
- [Dactinomycin co-treated with nutlin 3] results in increased secretion of NAP1L4 protein (PMID 38460933)
- [Dactinomycin co-treated with nutlin 3] results in increased expression of and results in increased secretion of NARS1 protein (PMID 38460933)
- [Dactinomycin co-treated with nutlin 3] results in increased secretion of NAXE protein (PMID 38460933)
- [Dactinomycin co-treated with nutlin 3] results in increased expression of NBEAP1 mRNA (PMID 38460933)
- [Dactinomycin co-treated with nutlin 3] results in increased secretion of NCBP1 protein (PMID 38460933)
- [Dactinomycin co-treated with nutlin 3] results in increased secretion of NCOR2 protein (PMID 38460933)
- [Dactinomycin co-treated with nutlin 3] results in increased expression of NCR3LG1 mRNA (PMID 38460933)
- [Dactinomycin co-treated with nutlin 3] results in increased secretion of NDRG3 protein (PMID 38460933)
- [Dactinomycin co-treated with nutlin 3] results in increased expression of NDRG4 mRNA (PMID 38460933)
- [Dactinomycin co-treated with nutlin 3] results in increased secretion of NDUFB10 protein (PMID 38460933)
- [Dactinomycin co-treated with nutlin 3] results in increased expression of NDUFC1 mRNA (PMID 38460933)
- [Dactinomycin co-treated with nutlin 3] results in increased secretion of NDUFS4 protein (PMID 38460933)
- [Dactinomycin co-treated with nutlin 3] results in increased secretion of NDUFS6 protein (PMID 38460933)
- [Dactinomycin co-treated with nutlin 3] results in increased expression of NEFL mRNA (PMID 38460933)
- [Dactinomycin co-treated with nutlin 3] results in increased expression of NEFM mRNA (PMID 38460933)
- [Dactinomycin co-treated with nutlin 3] results in increased expression of NINJ1 mRNA (PMID 38460933)
- [Dactinomycin co-treated with nutlin 3] results in increased expression of NIPAL1 mRNA (PMID 38460933)
- [Dactinomycin co-treated with nutlin 3] results in increased expression of NIPAL4 mRNA (PMID 38460933)
- [Dactinomycin co-treated with nutlin 3] results in increased secretion of NIT2 protein (PMID 38460933)
- [Dactinomycin co-treated with nutlin 3] results in increased expression of NKX2-5 mRNA (PMID 38460933)
- [Dactinomycin co-treated with nutlin 3] results in increased secretion of NLE1 protein (PMID 38460933)
- [Dactinomycin co-treated with nutlin 3] results in increased expression of NLRP1 mRNA (PMID 38460933)
- [Dactinomycin co-treated with nutlin 3] results in increased expression of NLRX1 mRNA (PMID 38460933)
- [Dactinomycin co-treated with nutlin 3] results in increased secretion of NME1 protein (PMID 38460933)
- [Dactinomycin co-treated with nutlin 3] results in increased secretion of NME2 protein (PMID 38460933)
- [Dactinomycin co-treated with nutlin 3] results in increased expression of NMRK1 mRNA (PMID 38460933)
- [Dactinomycin co-treated with nutlin 3] results in increased expression of NODAL mRNA (PMID 38460933)
- [Dactinomycin co-treated with nutlin 3] results in increased expression of NOTCH3 mRNA (PMID 38460933)
- [Dactinomycin co-treated with nutlin 3] results in increased expression of NOTO mRNA (PMID 38460933)
- [Dactinomycin co-treated with nutlin 3] results in increased expression of NPAS1 mRNA (PMID 38460933)
- [Dactinomycin co-treated with nutlin 3] results in increased expression of NPEPL1 protein (PMID 38460933)
- [Dactinomycin co-treated with nutlin 3] results in increased secretion of NPEPPS protein (PMID 38460933)
- [Dactinomycin co-treated with nutlin 3] results in increased expression of NPL mRNA (PMID 38460933)
- [Dactinomycin co-treated with nutlin 3] results in increased expression of NPPC mRNA (PMID 38460933)
- [Dactinomycin co-treated with nutlin 3] results in increased secretion of NPTN protein (PMID 38460933)
- [Dactinomycin co-treated with nutlin 3] results in increased expression of NPTXR mRNA (PMID 38460933)
- [Dactinomycin co-treated with nutlin 3] results in increased secretion of NQO1 protein (PMID 38460933)
- [Dactinomycin co-treated with nutlin 3] results in increased secretion of NSFL1C protein (PMID 38460933)
- [Dactinomycin co-treated with nutlin 3] results in increased expression of NSG1 mRNA (PMID 38460933)
- [Dactinomycin co-treated with nutlin 3] results in increased secretion of NSRP1 protein (PMID 38460933)
- [Dactinomycin co-treated with nutlin 3] results in increased secretion of NT5C2 protein (PMID 38460933)
- [Dactinomycin co-treated with nutlin 3] results in increased secretion of NT5DC1 protein (PMID 38460933)
- [Dactinomycin co-treated with nutlin 3] results in increased expression of NTN1 mRNA (PMID 38460933)
- [Dactinomycin co-treated with nutlin 3] results in increased secretion of NTN1 protein (PMID 38460933)
- [Dactinomycin co-treated with nutlin 3] results in increased expression of NTRK1 mRNA (PMID 38460933)
- [Dactinomycin co-treated with nutlin 3] results in increased expression of NTSR1 mRNA (PMID 38460933)
- [Dactinomycin co-treated with nutlin 3] results in increased secretion of NUDCD1 protein (PMID 38460933)
- [Dactinomycin co-treated with nutlin 3] results in increased expression of NUDT10 mRNA (PMID 38460933)
- [Dactinomycin co-treated with nutlin 3] results in increased expression of NUDT11 mRNA (PMID 38460933)
- [Dactinomycin co-treated with nutlin 3] results in increased secretion of NUDT5 protein (PMID 38460933)
- [Dactinomycin co-treated with nutlin 3] results in increased secretion of NUMA1 protein (PMID 38460933)
- [Dactinomycin co-treated with nutlin 3] results in increased secretion of NUP214 protein (PMID 38460933)
- [Dactinomycin co-treated with nutlin 3] results in increased secretion of NUP62 protein (PMID 38460933)
- [Dactinomycin co-treated with nutlin 3] results in increased expression of NUPR1 mRNA (PMID 38460933)
- [Dactinomycin co-treated with nutlin 3] results in increased expression of ODF3L1 mRNA (PMID 38460933)
- [Dactinomycin co-treated with nutlin 3] results in increased secretion of OLA1 protein (PMID 38460933)
- [Dactinomycin co-treated with nutlin 3] results in increased expression of OPRL1 mRNA (PMID 38460933)
- [Dactinomycin co-treated with nutlin 3] results in increased secretion of OSBP protein (PMID 38460933)
- [Dactinomycin co-treated with nutlin 3] results in increased expression of OSBPL7 mRNA (PMID 38460933)
- [Dactinomycin co-treated with nutlin 3] results in increased expression of OSR2 mRNA (PMID 38460933)
